Estradiol Congeners
Danio rerio, Comparative Toxicogenomics Database, MeSH D045166

Interactions in context:
- [Caffeine co-treated with carbendazim co-treated with 2-hydroxyatrazine co-treated with Diuron co-treated with Malathion co-treated with Estradiol Congeners co-treated with bisphenol A co-treated with fipronil co-treated with Triclosan] results in decreased expression of CAT mRNA (PMID 29960196)
- [Caffeine co-treated with carbendazim co-treated with 2-hydroxyatrazine co-treated with Diuron co-treated with Malathion co-treated with Estradiol Congeners co-treated with bisphenol A co-treated with fipronil co-treated with Triclosan] results in increased expression of CYP19A1B mRNA (PMID 29960196)
- [Caffeine co-treated with carbendazim co-treated with 2-hydroxyatrazine co-treated with Diuron co-treated with Malathion co-treated with Estradiol Congeners co-treated with bisphenol A co-treated with fipronil co-treated with Triclosan] results in increased expression of CYP1A mRNA (PMID 29960196)
